Nitrendipine
Homo sapiens, Comparative Toxicogenomics Database, MeSH D009568

Nitrendipine results in decreased activity of protein:
- ABCB11 (PMID 20829430)
- AR (PMID 25257666)
- CYP2J2 (PMID 30965050)

Nitrendipine results in increased activity of protein:
- NR1H4 (PMID 25257666)
- REN (PMID 2869952)

Interactions in context:
- Nitrendipine inhibits the reaction [ABCB11 protein results in increased transport of Taurocholic Acid] (PMID 24014644)
- AGTR1 gene SNP affects the susceptibility to Nitrendipine (PMID 8952600)
- CYP3A4 protein affects the metabolism of Nitrendipine (PMID 15286053)
- Nitrendipine inhibits the reaction [Colforsin results in increased secretion of GAST protein] (PMID 9277405)
- Nitrendipine inhibits the reaction [Terbutaline results in increased secretion of GAST protein] (PMID 9277405)
- Nitrendipine inhibits the reaction [GSTP1 protein results in increased metabolism of 1-chloro-2,4-dinitrobenzene-glutathione conjugate] (PMID 23769903)
- Nitrendipine inhibits the reaction [Chenodeoxycholic Acid results in increased activity of NR1H4 protein] (PMID 25257666)

Effects on cell and tissue processes:
- Nitrendipine results in increased glomerular filtration, in Kidney Glomerulus (PMID 8743521)
- Calcium inhibits the reaction [Nitrendipine inhibits the reaction [Amb a I protein, Ambrosia artemisiifolia results in increased histamine secretion mediated by immunoglobulin]], in Basophils (PMID 2434591)
- Nitrendipine inhibits the reaction [3-Pyridinecarboxylic acid, 1,4-dihydro-2,6-dimethyl-5-nitro-4-(2-(trifluoromethyl)phenyl)-, Methyl ester promotes the reaction [Amb a I protein, Ambrosia artemisiifolia results in increased histamine secretion mediated by immunoglobulin]], in Basophils (PMID 2434591)
- Nitrendipine inhibits the reaction [Amb a I protein, Ambrosia artemisiifolia results in increased histamine secretion mediated by immunoglobulin], in Basophils (PMID 2434591)
- Nitrendipine inhibits the reaction [Calcimycin results in increased histamine secretion mediated by immunoglobulin], in Basophils (PMID 2441621)
- Nitrendipine inhibits the reaction [N-Formylmethionine results in increased histamine secretion mediated by immunoglobulin], in Basophils (PMID 2441621)
- Nitrendipine results in increased histamine secretion mediated by immunoglobulin, in Basophils (PMID 2441621)
- Nitrendipine affects negative regulation of systemic arterial blood pressure, in Blood Vessels (PMID 8642191)
- Indomethacin inhibits the reaction [Nitrendipine results in decreased regulation of blood pressure], in Cardiovascular System (PMID 8535553)
- [Nitrendipine co-treated with Angiotensin-Converting Enzyme Inhibitors] results in decreased regulation of blood pressure, in Blood Vessels (PMID 2580183)
- Nitrendipine results in decreased regulation of blood pressure, in Cardiovascular System (PMID 2338698, 2869952, 8535553)
- Nitrendipine results in decreased regulation of blood pressure, in Blood Vessels (PMID 1375682, 15446599, 1723462)
- Nitrendipine results in decreased regulation of blood pressure, in Arteries (PMID 2054271)
- Nitrendipine results in increased regulation of heart rate, in Heart (PMID 1725798, 2362255, 2642658)
- Nitrendipine results in increased renal sodium excretion, in Urine (PMID 2362255)
